Amino Acid Metabolism in Staphylococcus aureus subsp. aureus N315
Subsystem of iSB619, a genome-scale metabolic model of Staphylococcus aureus subsp. aureus N315. It holds 24 reactions and 18 genes.

1. Acetylglutamate kinase, EC 2.7.2.8
   N-Acetyl-L-glutamate + ATP => N-Acetyl-L-glutamyl 5-phosphate + ADP  (cytosol)
   Genes: SA_RS01055

2. Aspartate-semialdehyde dehydrogenase, EC 1.2.1.11
   L-Aspartate 4-semialdehyde + NADP+ + Phosphate <=> 4-Phospho-L-aspartate + H+ + NADPH  (cytosol)
   Genes: SA_RS06965

3. Asparagine synthase (glutamine-hydrolysing), EC 6.3.5.4
   L-Aspartate + ATP + L-Glutamine + H2O => AMP + L-Asparagine + L-Glutamate + H+ + Diphosphate  (cytosol)
   Genes: SA_RS05225

4. Acetylornithine transaminase, EC 2.6.1.11
   N2-Acetyl-L-ornithine + 2-Oxoglutarate <=> N-Acetyl-L-glutamate 5-semialdehyde + L-Glutamate  (cytosol)
   Genes: SA_RS01070

5. 2-keto-4-methylthiobutyrate transamination, EC 2.6.1.57, 2.6.1.5
   2-keto-4-methylthiobutyrate + L-Glutamate => 2-Oxoglutarate + L-Methionine  (cytosol)

6. Homocysteine S-methyltransferase, EC 2.1.1.10
   S-Adenosyl-L-methionine + L-Homocysteine => S-Adenosyl-L-homocysteine + H+ + L-Methionine  (cytosol)
   Genes: SA_RS01975

7. Methylthioadenosine nucleosidase, EC 3.2.2.9, 3.2.2.16
   5-Methylthioadenosine + H2O => 5-Methylthio-D-ribose + Adenine  (cytosol)
   Genes: SA_RS08050

8. 5-methylthioribose kinase, EC 2.7.1.100
   5-Methylthio-D-ribose + ATP => 5-Methylthio-5-deoxy-D-ribose 1-phosphate + ADP + H+  (cytosol)

9. 5-methylthioribose-1-phosphate isomerase, EC 5.3.1.23
   5-Methylthio-5-deoxy-D-ribose 1-phosphate <=> 5-Methylthio-5-deoxy-D-ribulose 1-phosphate  (cytosol)

10. 5-Methylthio-5-deoxy-D-ribulose 1-phosphate dehydratase, EC 4.2.1.109
   5-Methylthio-5-deoxy-D-ribulose 1-phosphate => 2,3-diketo-5-methylthio-1-phosphopentane + H2O  (cytosol)

11. 2,3-diketo-5-methylthio-1-phosphopentane degradation reaction
   2,3-diketo-5-methylthio-1-phosphopentane + H2O + O2 => 2-keto-4-methylthiobutyrate + Formate + 2 H+ + Phosphate  (cytosol)

12. 2 3 diketo 5 methylthio 1 phosphopentane degradation reaction
   2,3-diketo-5-methylthio-1-phosphopentane + 3 H2O => 2-keto-4-methylthiobutyrate + Formate + 6 H+ + Phosphate  (cytosol)

13. 1-pyrroline-5-carboxylate dehydrogenase, EC 1.5.1.12, 1.2.1.88
   1-Pyrroline-5-carboxylate + 2 H2O + NAD+ => L-Glutamate + H+ + NADH  (cytosol)
   Genes: SA_RS13420

14. Pyrroline-5-carboxylate reductase, EC 1.5.1.2
   1-Pyrroline-5-carboxylate + 2 H+ + NADPH => NADP+ + L-Proline  (cytosol)
   Genes: SA_RS07560

15. Sulfate transport via ABC system, EC 3.6.3.25
   ATP [cytosol] + H2O [cytosol] + Sulfate [extracellular space] => ADP [cytosol] + H+ [cytosol] + Phosphate [cytosol] + Sulfate [cytosol]

16. Sulfate adenyltransferase, EC 2.7.7.4
   ATP + GTP + H2O + Sulfate => Adenosine 5'-phosphosulfate + GDP + Phosphate + Diphosphate  (cytosol)
   Genes: tuf [SA_RS02960]

17. Adenylyl-sulfate kinase, EC 2.7.1.25
   Adenosine 5'-phosphosulfate + ATP => ADP + H+ + 3'-Phosphoadenylyl sulfate  (cytosol)
   Genes: SA_RS14065

18. Phosphoadenylyl-sulfate reductase (thioredoxin), EC 1.8.4.8
   3'-Phosphoadenylyl sulfate + Reduced thioredoxin => 2 H+ + Adenosine 3',5'-bisphosphate + Sulfite + Oxidized thioredoxin  (cytosol)

19. 3',5'-bisphosphate nucleotidase, EC 3.1.3.7, 3.1.3.97
   H2O + Adenosine 3',5'-bisphosphate => AMP + Phosphate  (cytosol)

20. Sulfite reductase (NADPH2), EC 1.8.1.2
   5 H+ + 3 NADPH + Sulfite <=> 3 H2O + Hydrogen sulfide + 3 NADP+  (cytosol)
   Genes: SA_RS13820

21. Cysteine synthase, EC 2.5.1.47, 2.5.1.65
   O-Acetyl-L-serine + Hydrogen sulfide => Acetate + L-Cysteine + H+  (cytosol)
   Genes: SA_RS02710 or SA_RS02385

22. Succinyl-diaminopimelate desuccinylase, EC 3.5.1.18
   H2O + N-Succinyl-LL-2,6-diaminoheptanedioate => LL-2,6-Diaminoheptanedioate + Succinate  (cytosol)
   Genes: SA_RS08865 or SA_RS10420

23. L-threonine deaminase, EC 4.3.1.19
   L-Threonine => 2-Oxobutanoate + Ammonium  (cytosol)
   Genes: SA_RS07205 or SA_RS10710

24. UDP-N-acetylmuramoyl-L-alanine synthetase, EC 6.3.2.8
   L-Alanine + ATP + UDP-N-acetylmuramate => ADP + H+ + Phosphate + UDP-N-acetylmuramoyl-L-alanine  (cytosol)
   Genes: SA_RS08810

Genes: SA_RS01055, SA_RS14065, SA_RS01070, SA_RS02710, SA_RS02385, SA_RS06965, SA_RS05225, SA_RS01975, SA_RS08050, SA_RS13420, SA_RS07560, tuf, SA_RS08865, SA_RS10420, SA_RS13820, SA_RS07205, SA_RS10710, SA_RS08810